A biosynthetic gene cluster
Organism: Escherichia coli AY25 (NCBI taxon 562)
Biosynthetic class: ribosomal, RiPP (RiPP type Lasso peptide; precursor peptide mcjA, core GGAGHVPEYFVGIGTPISFYG)
Locus: AF061787.1, positions 1-4496. Evidence linking the locus to the compound: Heterologous expression
Annotation: completeness complete, quality questionable.

BGC was originally isolated from a plasmid: see DOI: 10.1128/jb.181.8.2659-2662.1999

Genes, in cluster order
- mcjA (AAD28494.1): RiPP precursor peptide. predicted role: biosynthetic; domains micJ25
- mcjB (AAD28495.1): McjB. predicted role: biosynthetic; domains Lasso_Fused_RRE, PF13471
- mcjC (AAD28496.1): McjC. predicted role: biosynthetic; domains mcjC, Asn_synthase
- mcjD (AAD28497.1): McjD. predicted role: transport

References: doi:10.1128/jb.178.12.3661-3663.1996, doi:10.1128/JB.181.8.2659-2662.1999, doi:10.1021/ja036756q, doi:10.1021/ja0367703, doi:10.1039/b708478a, doi:10.1002/cbic.201200016

This cluster makes microcin J25 (MIBiG BGC0000581).

Compounds
- microcin J25: C101H139N23O27, 2106.0211 Da; SMILES CCC(C)C(C(=O)NCC(=O)NC(C(C)O)C(=O)N1CCCC1C(=O)NC(C(C)CC)C(=O)NC(CO)C(=O)NC(CC2=CC=CC=C2)C(=O)NC(CC3=CC=C(C=C3)O)C(=O)NCC(=O)O)NC(=O)CNC(=O)C(C(C)C)NC(=O)C(CC4=CC=CC=C4)NC(=O)C(CC5=CC=C(C=C5)O)NC(=O)C6CCC(=O)NCC(=O)NCC(=O)NC(C(=O)NCC(=O)NC(C(=O)NC(C(=O)N7CCCC7C(=O)N6)C(C)C)CC8=CN=CN8)C; bioactivity: antibacterial, antibacterial (Gram-negative); database ids pubchem:57397977, npatlas:NPA05946